Curated chemical-gene interactions, Comparative Toxicogenomics Database
Organism: Felis catus

Effects on cell and tissue processes:
- the compound results in decreased regulation of blood pressure, in Blood Vessels (PMID 1689412)

Compound: Ro 31-6930 (MeSH C062764)
